Dnmt3b (MGI:MGI:1261819)
GO-CAM causal activity model. Organism: Mus musculus.

Annotated activities:
- Dnmt3b has DNA (cytosine-5-)-methyltransferase activity [PMID 22133874, PMID 27841881, PMID 9662389]
- Dnmt3b has DNA (cytosine-5-)-methyltransferase activity; input Pou5f1 [PMID 17938196]
- Dnmt3b has DNA (cytosine-5-)-methyltransferase activity, acting on CpG substrates [PMID 27856912]
- Dnmt3b has DNA binding [PMID 21378119]
- Dnmt3b has lncRNA binding; input Dubr [PMID 25686699]
- Dnmt3b acts causally upstream of or within negative regulation of transcription by RNA polymerase II (input Gm128) [PMID 22133874]
- Dnmt3b acts causally upstream of or within DNA methylation-dependent constitutive heterochromatin formation (input Nanog) [PMID 17938196]
- Dnmt3b acts causally upstream of or within cellular response to amino acid stimulus (occurs in liver) [PMID 20548288]
- Dnmt3b acts causally upstream of or within protein-containing complex localization (primary input Dnmt3l) [PMID 16543361]
- Dnmt3b acts causally upstream of or within heterochromatin formation [PMID 22516971]
- Dnmt3b acts causally upstream of or within transposable element silencing by heterochromatin formation [PMID 27856912]
- Dnmt3b acts causally upstream of or within epigenetic programming of gene expression [PMID 10555141]
- Dnmt3b acts causally upstream of or within DNA methylation-dependent constitutive heterochromatin formation (input Pou5f1) [PMID 17938196]
- Dnmt3b acts causally upstream of or within autosome genomic imprinting (part of oocyte development) [PMID 11934864]
- Dnmt3b acts causally upstream of or within gene silencing by piRNA-directed DNA methylation [PMID 27856912]
- Dnmt3b has protein binding; input Cenpc1 [PMID 22516971]
- Dnmt3b has protein binding; input Mis18a [PMID 22516971]
- Dnmt3b has protein binding; input Dnmt3l [PMID 17938196]
Other statements:
- DNA (cytosine-5-)-methyltransferase activity
- Dnmt3b (located in chromosome, centromeric region) [PMID 22516971]
- Dnmt3b (located in heterochromatin (part of epiblast cell)) [PMID 16543361]
- Dnmt3b (located in heterochromatin) [PMID 14519686]
- Dnmt3b (located in nucleus) [PMID 16543361]